MNXR189674: IDP-apyrase

Reaction: IMP (MNXM1101868) + H(+) (MNXM1) + phosphate (MNXM9) = IDP (MNXM1104559) + H2O (WATER)
Mass and charge balanced.
Compounds:
- IMP (MNXM1101868; chebi:58053), C10H11N4O8P, charge -2, SMILES O=C1NC=NC2=C1N=CN2[C@@H]1O[C@H](COP(=O)([O-])[O-])[C@@H](O)[C@H]1O
- H(+) (MNXM1; mnx:PROTON), H, charge 1, SMILES [H+]
- phosphate (MNXM9; chebi:43474), HO4P, charge -2, SMILES [H]OP(=O)([O-])[O-]
- IDP (MNXM1104559; chebi:58280), C10H11N4O11P2, charge -3, SMILES O=C1NC=NC2=C1N=CN2[C@@H]1O[C@H](COP(=O)([O-])OP(=O)([O-])[O-])[C@@H](O)[C@H]1O
- H2O (WATER; mnx:WATER), H2O, charge 0, SMILES [H]O[H]
EC numbers: 3.6.1.5 (apyrase); 3.6.1.6 (nucleoside diphosphate phosphatase); 3.6.1.64 (inosine diphosphate phosphatase)

The same reaction in each source database:
- BiGG IDPA (IDP-apyrase): H+ + IMP C10H11N4O8P + Phosphate = H2O H2O + IDP C10H11N4O11P2
- BiGG NDP10ex (Nucleoside-diphosphatase (IDP), extracellular): H+ + IMP C10H11N4O8P + Phosphate = H2O H2O + IDP C10H11N4O11P2
- KEGG R00961 (IDP phosphohydrolase; inosine diphosphate phosphatase): IDP + H2O <=> IMP + Orthophosphate
- MetaCyc RXN-14003: IDP + H2O => IMP + phosphate + H+
- Rhea 35207: IDP + H2O = IMP + phosphate + H(+)
- ModelSEED rxn00706 (IDP phosphohydrolase; ADPase; CDPase; GDPase; IDP diphosphohydrolase; IDPase; NDPase; R00961; UDPase; adenosine diphosphatase; adenosinepyrophosphatase; guanosine 5'-diphosphatase; guanosine diphosphatase; inosine 5'-diphosphatase; inosine diphosphatase; inosine diphosphate phosphatase; nucleoside 5'-diphosphatase; nucleoside diphosphate phosphatase; nucleoside diphosphate phosphohydrolase; nucleoside-diphosphatase; nucleoside-diphosphate phosphohydrolase; thiaminpyrophosphatase; type B nucleoside diphosphatase; type L nucleoside diphosphatase; uridine 5'-diphosphatase; uridine diphosphatase): H2O + IDP = Phosphate + 2 H+ + IMP
- ModelSEED rxn33662 (IDP phosphohydrolase; ADPase; CDPase; GDPase; IDP diphosphohydrolase; IDPase; NDPase; UDPase; adenosine diphosphatase; adenosinepyrophosphatase; guanosine 5'-diphosphatase; guanosine diphosphatase; inosine 5'-diphosphatase; inosine diphosphatase; inosine diphosphate phosphatase; nucleoside 5'-diphosphatase; nucleoside diphosphate phosphatase; nucleoside diphosphate phosphohydrolase; nucleoside-diphosphatase; nucleoside-diphosphate phosphohydrolase; rxn616_p; thiaminpyrophosphatase; type B nucleoside diphosphatase; type L nucleoside diphosphatase; uridine 5'-diphosphatase; uridine diphosphatase): H2O + IDP = Phosphate + 2 H+ + IMP
- ModelSEED rxn33663 (IDP phosphohydrolase; ADPase; CDPase; GDPase; IDP diphosphohydrolase; IDPase; NDPase; UDPase; adenosine diphosphatase; adenosinepyrophosphatase; guanosine 5'-diphosphatase; guanosine diphosphatase; inosine 5'-diphosphatase; inosine diphosphatase; inosine diphosphate phosphatase; nucleoside 5'-diphosphatase; nucleoside diphosphate phosphatase; nucleoside diphosphate phosphohydrolase; nucleoside-diphosphatase; nucleoside-diphosphate phosphohydrolase; rxn616_m; thiaminpyrophosphatase; type B nucleoside diphosphatase; type L nucleoside diphosphatase; uridine 5'-diphosphatase; uridine diphosphatase): H2O + IDP = Phosphate + 2 H+ + IMP
- VMH NDP10ex: Water + IDP(3-) => h + hydrogenphosphate + IMP
